# Monoalkyldiacylglycerol

SwissLipids class SLM:000000981.
Abbreviation: TAG(O-) | TG(O-)
Synonyms: Triacylglycerol (O-)
Parent class: Triradylglycerols
Formula: C5H5O5R3
SMILES: [*]OCC(CO[*])O[*]
ChEBI: CHEBI:76584
Subclasses: 1-O-alkyl-2,3-diacylglycerol
Lipid structures in the class: 12267